Curated chemical-gene interactions, Comparative Toxicogenomics Database
Organism: Luciobarbus graellsii

The compound results in increased expression of mRNA:
- MT1, MT2 (PMID 17217992)

Compound: Cadmium (MeSH D002104)
